Pathway: IMP biosynthesis via de novo pathway
Organism: Escherichia coli O6:K15:H31 (strain 536 / UPEC)

Class: Purine metabolism

Sub-pathway: 5-amino-1-(5-phospho-D-ribosyl)imidazole-4-carboxamide from 5-amino-1-(5-phospho-D-ribosyl)imidazole-4-carboxylate
Step 1 of 2: Phosphoribosylaminoimidazole-succinocarboxamide synthase, gene purC (ECP_2490), UniProt Q0TF00, EC 6.3.2.6
  5-amino-1-(5-phospho-D-ribosyl)imidazole-4-carboxylate + L-aspartate + ATP = (2S)-2-[5-amino-1-(5-phospho-beta-D-ribosyl)imidazole-4-carboxamido]succinate + ADP + phosphate + 2 H(+) [RHEA:22628]
  Evidence for the pathway: by sequence model

Sub-pathway: 5-formamido-1-(5-phospho-D-ribosyl)imidazole-4-carboxamide from 5-amino-1-(5-phospho-D-ribosyl)imidazole-4-carboxamide (10-formyl THF route)
Step 1 of 1: Bifunctional purine biosynthesis protein PurH, gene purH (ECP_4219), UniProt Q0TA59, EC 2.1.2.3, 3.5.4.10
  (6R)-10-formyltetrahydrofolate + 5-amino-1-(5-phospho-beta-D-ribosyl)imidazole-4-carboxamide = 5-formamido-1-(5-phospho-D-ribosyl)imidazole-4-carboxamide + (6S)-5,6,7,8-tetrahydrofolate [RHEA:22192]
  IMP + H2O = 5-formamido-1-(5-phospho-D-ribosyl)imidazole-4-carboxamide [RHEA:18445]
  Evidence for the pathway: by sequence model

Sub-pathway: IMP from 5-formamido-1-(5-phospho-D-ribosyl)imidazole-4-carboxamide
Step 1 of 1: Bifunctional purine biosynthesis protein PurH, gene purH (ECP_4219), UniProt Q0TA59, EC 2.1.2.3, 3.5.4.10
  (6R)-10-formyltetrahydrofolate + 5-amino-1-(5-phospho-beta-D-ribosyl)imidazole-4-carboxamide = 5-formamido-1-(5-phospho-D-ribosyl)imidazole-4-carboxamide + (6S)-5,6,7,8-tetrahydrofolate [RHEA:22192]
  IMP + H2O = 5-formamido-1-(5-phospho-D-ribosyl)imidazole-4-carboxamide [RHEA:18445]
  Evidence for the pathway: by sequence model

Sub-pathway: N(2)-formyl-N(1)-(5-phospho-D-ribosyl)glycinamide from N(1)-(5-phospho-D-ribosyl)glycinamide (formate route)
Step 1 of 1: Formate-dependent phosphoribosylglycinamide formyltransferase, gene purT (ECP_1793), UniProt Q0TGY3, EC 6.3.1.21
  N(1)-(5-phospho-beta-D-ribosyl)glycinamide + formate + ATP => N(2)-formyl-N(1)-(5-phospho-beta-D-ribosyl)glycinamide + ADP + phosphate + H(+) [RHEA:24829]
  Function: Involved in the de novo purine biosynthesis. Catalyzes the transfer of formate to 5-phospho-ribosyl-glycinamide (GAR), producing 5-phospho-ribosyl-N-formylglycinamide (FGAR). Formate is provided by PurU via hydrolysis of 10-formyl-tetrahydrofolate.
  Evidence for the pathway: by sequence model

Sub-pathway: 5-amino-1-(5-phospho-D-ribosyl)imidazole from N(2)-formyl-N(1)-(5-phospho-D-ribosyl)glycinamide
Step 1 of 2: Phosphoribosylformylglycinamidine synthase, gene purL (ECP_2559), UniProt Q0TET1, EC 6.3.5.3
  N(2)-formyl-N(1)-(5-phospho-beta-D-ribosyl)glycinamide + L-glutamine + ATP + H2O = 2-formamido-N(1)-(5-O-phospho-beta-D-ribosyl)acetamidine + L-glutamate + ADP + phosphate + H(+) [RHEA:17129]
  Location: Cytoplasm
  Evidence for the pathway: by sequence model
Step 2 of 2: Phosphoribosylformylglycinamidine cyclo-ligase, gene purM (ECP_2501), UniProt Q0TEY9, EC 6.3.3.1
  2-formamido-N(1)-(5-O-phospho-beta-D-ribosyl)acetamidine + ATP = 5-amino-1-(5-phospho-beta-D-ribosyl)imidazole + ADP + phosphate + H(+) [RHEA:23032]
  Location: Cytoplasm
  Evidence for the pathway: by sequence model
